TRDMT1 (tRNA aspartic acid methyltransferase 1)
Signalling relations curated in SPIKE. Organism: Homo sapiens.

- Downstream: TRDMT1 inhibits (-) CpG sites by methylation [Cedar 2009, PMID 19308066]
- Interacts with: DDX24 (IP) [PMID 16169070]; UNC119 (IP) [PMID 16169070]; CCR5 (Y2H) [PMID 17145710]; EEF1A1 (IP) [PMID 16169070]; COPS6 (IP) [PMID 16169070]; SNRPA1 (Y2H) [PMID 17145710]; STX1A (IP) [PMID 16169070]; RIF1 (Y2H) [PMID 17145710]; SETDB1 (IP) [PMID 16169070]; FANCI (Y2H) [PMID 17145710]; UTP14A (IP) [PMID 16169070]; EPPK1 (Y2H) [PMID 17145710, 17353931]